Regulon: MIG1 regulon
Organism: Candida albicans SC5314
Source: YEASTRACT+ (part 2 of 5)
Targets: 5328 genes: 0 with DNA binding evidence, 5328 with expression evidence, 0 with both
Sign: positive means that the factor raises the gene's expression
Systematic name: C5_02940C_A
Product: transcription factor

C2_07140W_A, C2_07290W_A, C2_07640W_A, C2_08100W_A, C2_08920W_A, RHA1, C3_00010C_A, C3_00030C_A, C3_00940W_A, C3_01180C_A, C3_01610W_A, C3_03110W_A, C3_03440C_A, C3_04590W_A, C3_05320W_A, C3_06280W_A, C3_06860C_A, C3_06920W_A, C3_07280C_A, C3_07430W_A, C3_07670W_A, C4_01230C_A, C4_01760W_A, C4_02110W_A, C4_03300C_A,
C4_04350W_A, C4_04360W_A, C4_04720W_A, C4_05390W_A, C4_05440C_A, C4_05850C_A, C4_06710W_A, MNN46, C5_00170W_A, C5_01960C_A, C5_02020C_A, SRG1, C5_03440W_A, C5_03740W_A, C5_04300C_A, C5_04360C_A, C5_04950C_A, C5_04980W_A, C5_05200C_A, C6_00290W_A, SME1, C6_00760W_A, AIP5, C6_01200W_A, C6_01870C_A,
CMI1, C6_02330W_A, C6_02450W_A, C6_02530C_A, C6_02540C_A, C6_02560W_A, C6_03300C_A, C6_03320W_A, C6_03960W_A, C6_04480C_A, C7_00240W_A, C7_00340C_A, C7_00590W_A, C7_00630C_A, C7_01150W_A, C7_01650W_A, MCP1, C7_01940C_A, C7_02190W_A, C7_02600C_A, C7_02610C_A, C7_03200C_A, C7_03500W_A, C7_04090C_A, CAF16,
CAN3, CAT1, CBP1, CCC1, CCP1, CDC19, COX15, CPR6, CRD2, CRG1, CRH12, CRK1, CRP1, CR_01320C_A, CR_02300C_A, CR_02470W_A, CR_03120W_A, CR_03260W_A, CR_03480W_A, CR_03710C_A, CR_03870W_A, CR_04220C_A, CR_05330W_A, CR_05560W_A, CR_07190W_A,
CR_08130W_A, CR_08260C_A, CR_08290W_A, CR_08300C_A, SLP3, CR_09230C_A, CR_09620C_A, CR_09670C_A, CR_09840C_A, CR_09930W_A, CR_10130W_A, CR_10140W_A, CR_10230W_A, CR_10500C_A, CTA2, CTA26, CTM1, CYB5, CYC1, DAP1, DEF1, EBP1, ECM21, ECM22, ENA21,
ENO1, ERG1, ERG11, ERG24, ERG5, FAV2, FBA1, FCY2, FET34, FGR23, FTR2, FUM11, GAD1, GAP4, GCR3, GCV1, GCV2, GLO2, GLT1, GPD1, GPM1, GRR1, GYP1, HAL9, HEM13,
HEM14, HEM3, HEM4, HOM2, HOM3, HRK1, IFE1, ILV1, ILV3, ISA1, ISN1, KAP120, LAB5, LAP4, LEU1, LEU4, LEU5, LIG4, LIP6, LKH1, LYS21, MAE1, MSC7, MIH1, MNN1,
MNN14, MNN22, MNN24, MNR2, MRF1, MUM2, NAR1, NAT4, NCE102, NDE1, NPR1, NTH1, NUC2, OPT3, OPT8, ORF298, OSM1, OYE2, OYE23, PDC11, PDX3, PEP1, PEX6, PFK1, PFK2,
PGA26, PGA53, PGA55, PGI1, PGK1, PHHB, PHM7, PIR1, PLB4.5, PMI1, PRN1, PRR2, PST3, PTP2, PTP3, PYC2, RAD16, RBT1, RCA1, RGD3, RIB3, RIM21, RPR1, RTA3, SAM4,
SAP5, SDH1, SDH12, SDH2, SDS22, SEC12, SEC9, SFP1, SGA1, SHP1, SIT4, SLA1, SLD1, SNG4, SNO1, SNZ1, SOD1, SRP101, STR2, TCC1, TDH3, THR1, TLO11, TLO7, TLO8,
TPI1, TPS2, TPS3, TRP5, TRY3, UBA4, UBP6, URA1, URK1, VPS28, WOR3, WSC4, XOG1, YCP4, YDC1, YFH1, YME1, YWP1, ZCF22, ZCF29, ZRT101

RNA-seq analysis - WT vs TF Deletion (indirect evidence; PMID 28877970). Strain SC5314. Condition: Grown in YPM media at 37 °C in a shaking incubator at 150 rpm. Stock cultures were preserved in 35% glycerol and maintained at −80 °C. Acetic acid were added to freshly relaunched overnight cultures, diluted down to an optical density at 600 nm of 0.1. Transcription factor gene deletion. Genes negatively regulated (860):
AAH1, AAP1, ABP140, ADH3, AFG1, AGP3, AHP1, ALG11, ALK8, ALO1, ALP1, ALS5, ALS6, AMO1, AOX1, AOX2, APR1, APT1, AQY1, ARD, ARE2, ARG1, ARG11, ARG3, ARG4,
ARG5,6, ARG8, ARO2, ARO8, ARO9, ARR3, ARX1, ASN1, ASR1, ASR3, ATF1, ATX1, AUT7, AVT4, BAT21, BAT22, BIO2, BMT3, BMT4, BTS1, BUD31, BUL1, BUL4, C1_00190C_A, C1_00200C_A,
C1_00310W_A, C1_00470C_A, C1_00520W_A, C1_00540C_A, C1_00980W_A, C1_01040W_A, C1_01090C_A, C1_01130W_A, C1_01210W_A, C1_01220C_A, C1_01340C_A, C1_01510W_A, C1_01610C_A, C1_01630W_A, C1_01750W_A, C1_01850C_A, C1_01890C_A, C1_01930W_A, C1_02160W_A, C1_02220C_A, C1_02800W_A, C1_02890C_A, C1_02940C_A, C1_02970W_A, C1_03120W_A,
C1_03660W_A, C1_03750W_A, C1_03990W_A, C1_04460C_A, C1_04820C_A, C1_04840C_A, C1_04850C_A, C1_05230W_A, C1_05330C_A, C1_05540C_A, C1_05790W_A, C1_05830W_A, C1_05920W_A, C1_06840C_A, C1_06870C_A, C1_07060C_A, RTT102, C1_07220W_A, C1_07450W_A, C1_07530W_A, C1_07640C_A, C1_07980C_A, C1_07990C_A, C1_08240C_A, C1_08530W_A,
C1_08610C_A, C1_08630W_A, C1_08770W_A, C1_08970W_A, C1_09320C_A, C1_09430W_A, C1_09520C_A, C1_09540W_A, C1_09560C_A, C1_09780C_A, C1_09840C_A, C1_10060C_A, C1_10170W_A, C1_10340W_A, C1_10360C_A, C1_10580C_A, C1_10810W_A, C1_11080W_A, C1_11140W_A, C1_11160C_A, C1_11260C_A, C1_11510C_A, C1_11530C_A, C1_11610C_A, C1_11850W_A,
POM1, C1_12350W_A, C1_12440W_A, C1_12470W_A, C1_12480W_A, C1_12930C_A, C1_13100W_A, C1_13130C_A, C1_13240W_A, C1_13280C_A, C1_13430C_A, C1_14020W_A, C1_14030W_A, C1_14180W_A, C1_14190C_A, LSM5, C1_14630C_A, C2_00390C_A, C2_00620C_A, C2_00640W_A, C2_00690W_A, C2_00760C_A, C2_00790C_A, C2_00820W_A, C2_00860C_A,
C2_00940W_A, C2_01190C_A, C2_01540W_A, C2_02080W_A, C2_02110C_A, C2_02120W_A, C2_02230C_A, C2_02570W_A, C2_02580W_A, C2_02650C_A, ERI1, C2_02920W_A, C2_02960C_A, C2_03020C_A, C2_03110W_A, C2_03170W_A, C2_03210W_A, C2_03450W_A, MNN42, C2_04400W_A, C2_04480W_A, C2_04820W_A, C2_04830W_A, C2_05060C_A, C2_05080C_A,
C2_05810W_A, C2_05860C_A, C2_05980C_A, C2_06440C_A, C2_06520C_A, C2_06560W_A, C2_06630C_A, C2_06890C_A, C2_06990W_A, C2_07240C_A, C2_07280W_A, C2_07410W_A, C2_07420W_A, C2_07440C_A, C2_07580W_A, C2_07630C_A, C2_07640W_A, C2_07760W_A, C2_07790C_A, C2_07840W_A, C2_07920W_A, C2_08200W_A, C2_08330W_A, C2_08830W_A, FPK1,
IRF1, C2_08950W_A, C2_09590C_A, C2_09610W_A, C2_09670C_A, C2_09880C_A, C2_10070W_A, ECS1, C2_10600W_A, C3_00300W_A, C3_00310C_A, C3_00360W_A, C3_00420W_A, C3_00590W_A, C3_00620C_A, C3_00640W_A, C3_00840C_A, C3_01180C_A, C3_01280W_A, C3_01780C_A, C3_01940C_A, C3_02060W_A, C3_02570W_A, C3_02630C_A, C3_02750W_A,
C3_02850C_A, C3_02870C_A, C3_03130C_A, C3_03210W_A, C3_03310C_A, C3_03460C_A, C3_03470W_A, C3_03670W_A, C3_03690W_A, C3_03820C_A, C3_03860W_A, C3_03980C_A, C3_04120C_A, C3_04170W_A, C3_04330C_A, C3_04350C_A, SNU13, C3_04650W_A, C3_04730C_A, C3_04840C_A, C3_04870W_A, NUS1, C3_05450C_A, C3_05460W_A, C3_05820W_A,
C3_05900W_A, C3_06040W_A, C3_06110C_A, C3_06270C_A, C3_06420C_A, C3_06560W_A, C3_06700C_A, C3_07070C_A, C3_07240W_A, C3_07280C_A, C3_07370W_A, C3_07550C_A, C3_07820W_A, C4_00030C_A, C4_00170W_A, C4_00530C_A, C4_00610W_A, C4_00880W_A, C4_01240C_A, C4_02170C_A, HQD2, C4_02340W_A, C4_02720C_A, C4_02740W_A, C4_02770C_A,
C4_03000C_A, C4_03040W_A, CPD2, C4_03500C_A, C4_03710C_A, C4_04040W_A, C4_04190C_A, C4_04230W_A, C4_04270W_A, C4_04360W_A, C4_04380C_A, C4_04560C_A, C4_04990C_A, C4_05010W_A, C4_05200C_A, C4_05250W_A, C4_05400C_A, C4_05440C_A, C4_05800C_A, C4_05900C_A, C4_05980C_A, C4_06040W_A, C4_06620C_A, C4_06670W_A, C4_06710W_A,
C4_06790W_A, C4_06850C_A, C4_06910W_A, MNN46, C4_07010C_A, C4_07040W_A, C4_07140W_A, C5_00130C_A, C5_00140C_A, C5_00230C_A, C5_00250C_A, C5_00320W_A, C5_00350C_A, C5_00800C_A, C5_01040W_A, C5_01160C_A, C5_01420W_A, C5_01560C_A, C5_02330W_A, C5_02680W_A, RUT1, C5_03440W_A, C5_03470C_A, C5_03480C_A, C5_03510C_A,
C5_03520W_A, C5_03670C_A, C5_03690W_A, C5_03770C_A, C5_03870C_A, C5_04350C_A, C5_04710W_A, C5_05180W_A, C5_05340W_A, C5_05460C_A, OCT1, C6_00690W_A, C6_00730W_A, C6_00800C_A, C6_00810C_A, C6_01360W_A, C6_01420C_A, GBU1, C6_01870C_A, C6_01940W_A, C6_02020C_A, CMI1, C6_02210W_A, C6_02330W_A, C6_02420W_A,
C6_02540C_A, C6_02620C_A, C6_02900C_A, C6_02940C_A, C6_02950C_A, C6_03180C_A, C6_03320W_A, C6_03440W_A, C6_03530C_A, C6_03540W_A, C6_03600C_A, C6_03800C_A, C6_04080W_A, C6_04190C_A, C6_04420W_A, C6_04510C_A, C7_00160C_A, C7_00270W_A, C7_00310C_A, C7_00490C_A, C7_00500W_A, C7_00770W_A, KEX1, C7_01170C_A, FMP28,
QCE1, C7_01390W_A, C7_01430C_A, C7_01670W_A, C7_01680C_A, C7_01910C_A, C7_01940C_A, C7_02010C_A, C7_02080W_A, C7_02260W_A, C7_02280W_A, C7_02360W_A, C7_02600C_A, C7_02610C_A, C7_03150W_A, C7_03200C_A, C7_03560W_A, C7_03590C_A, C7_04090C_A, SYF2, CAG1, CAN1, CAN2, CAP1, CAR1,
CAT8, CCC2, CDA2, CDC19, CDC34, CDG1, CEK2, CFL5, CIS2, CKA1, COI1, COX11, COX17, COX19, CPA1, CPA2, CPP1, CRG1, CRL1, CRP1, CR_00090C_A, CR_00310C_A, VHR1, CR_01220W_A, CR_01780W_A,
BIO4, BIO3, CR_02060W_A, CR_02440W_A, CR_02570C_A, CR_02780W_A, CR_02940C_A, CR_03120W_A, VHT1, CR_03310C_A, CR_03350C_A, CR_03440W_A, CR_03710C_A, CR_03780C_A, CR_03870W_A, CR_03930C_A, CR_03940W_A, CR_03980W_A, CR_04220C_A, RON1, CR_04600W_A, CR_04820W_A, CR_04920W_A, CR_05750W_A, CR_05860W_A,
CR_06070W_A, CR_06270W_A, CR_06570C_A, CR_06790C_A, CR_07080W_A, CR_07140C_A, CR_07160C_A, CR_07170W_A, CR_07480W_A, CR_07500W_A, CR_07780W_A, CR_07830C_A, CR_07840C_A, CR_07920W_A, CR_08420W_A, CR_08470W_A, CR_08830W_A, CR_08880C_A, CR_09010C_A, CR_09110C_A, CR_09460C_A, CR_09530C_A, CR_09640C_A, GNP2, CR_10060W_A,
CR_10170C_A, CR_10200W_A, CR_10230W_A, CR_10260W_A, CR_10280W_A, CR_10420W_A, CR_10460W_A, CSA1, CSA2, CTA4, CTP1, CTR1, CUP9, CYC3, CYM1, CYS3, CYT2, CZF1, DAC1, DAL7, DAL9, DAM1, DAO2, DAP2, DBP7,
DEF1, DFI1, DIP5, DLD2, DQD1, DRE2, DUG3, DUR1,2, DUR3, DUS4, EBP1, EBP7, ECE1, ECM18, ECM21, ECM3, ECM42, EHT1, ELF1, ERG1, ERG6, ERO1, EXG2, FAV1, FAV2,
FCR1, FCY21, FCY24, FDH1, FET3, FET99, FLC3, FMO2, FMP45, FRE10, FRE9, FRP1, FRP2, FTH1, FTR1, FZO1, GAL102, GAL7, GAP1, GAP2, GAP5, GAP6, GAR1, GCN4, GCS1,
GDE1, GDH3, GIT1, GIT4, GLN1, GLY1, GOR1, GPD1, GPD2, GPM1, GRE3, GRF10, GRP2, GST2, GTT11, GTT12, HAL9, HAP43, HDA1, HEM1, HEM3, HEX1, HEX3, HGT10, HGT2,
HGT8, HHT1, HIP1, HIS1, HIS3, HIS7, HMT1, HMX1, HNM1, HNT2, HOL4, HOM2, HOM3, HPD1, HPT1, HRQ2, HSP21, HSP30, HSP70, HSP78, HSX11, IDH1, IFD6, IFE1, IFF11,
IFG3, IFK2, IFR1, IFR2, ILV2, IMP4, INO2, ISU1, ITR1, JEN1, JEN2, KCS1, KRE1, KRE30, KRE6, KTI11, KTI12, LDG3, LEU4, LEU42, LYS1, LYS2, LYS22, LYS4, LYS9,
MBF1, MDJ1, MEF2, MEP1, MES1, MET1, MET10, MET13, MET14, MET2, MET3, MET4, MFALPHA, MIS12, MNN24, MNT3, MOB1, MP65, MRF1, MRS4, MRV1, MRV2, MSS116, MTG1, MTG2,
MTLALPHA1, MTM1, MTO1, MUP1, MXR1, NAG1, NAG3, NAG4, NAR1, NAT2, NAT4, NCS2, NDE1, NIP7, NOC4, NOP10, NTH1, OAC1, OLE2, OPT1, OPT3, OPT8, OYE22, OYE23, PAM16,
PAM18, PBR1, PCL5, PDC11, PDE2, PDR16, PDR17, PEL1, PET100, PET127, PEX4, PEX5, PFK1, PGA10, PGA12, PGA14, PGA15, PGA31, PGA34, PGA37, PGA52, PGA55, PGA57, PGA7, PHO100,
PHO112, PHO15, PHO84, PLB3, POP3, POP4, PRB1, PRN1, PRN3, PRP45, PRX1, PSF3, PTH2, PTP1, PTR22, PUT1, PYC2, QDR1, RAC1, RAD16, RAD51, RAS2, RAX1, RBR2, RBT5,
RBT7, RCH1, RCL1, RFG1, RHD3, RHR2, RIM2, RIM8, RIM9, RIT1, RME1, RNH1, RNR1, RNR21, RNR22, RNR3, ROA1, ROD1, RPA12, RPB11, RPC10, RPC19, RPC40, RPD3, RPN4,
RPO41, RPS27A, RSM22, RSN1, RTA3, SAM4, SAP10, SAP2, SAP4, SAP6, SAP99, SCH9, SCO1, SCW4, SEC14, SEC2, SEF1, SEO1, SER33, SET6, SHY1, SIM1, SIP5, SIR2, SIT1,
SLD1, SLN1, SLY41, SMM1, SNQ2, SOD3, SOK1, SOU2, SPC34, SPL1, SSK1, SSP96, SST2, SSU1, SSU72, SSY1, STE18, STE23, STP1, STP4, STR2, SUL2, SUR2, SUT1, SUV3,
SWD1, SYG1, SYN8, TAC1, TBP1, TEC1, TES1, THI20, THI6, THR4, TIF34, TIM8, TIP41, TNA1, TOM20, TPK1, TPO3, TPO4, TPT1, TRP5, TRR1, TRY6, TSA1, TSA1B, TTR1,
UAP1, UBC8, UGA1, UGA11, ULP1, URK1, UTP15, UTP21, UTP9, VPS21, WOR4, WSC1, XOG1, YDC1, YDJ1, YHB4, YHB5, YHM1, YIM1, YMX6, YTM1, YVH1, ZCF1, ZCF17, ZCF22,
ZCF25, ZCF26, ZCF35, ZCF38, ZCF39, ZCF4, tE(UUC)1, tS(CAG)1, tS(GCU)1, tS(GCU)2

RNA-seq analysis - WT vs TF Deletion (indirect evidence; PMID 28877970). Strain SC5314. Condition: Grown in YPD media at 37 °C in a shaking incubator at 150 rpm. Stock cultures were preserved in 35% glycerol and maintained at −80 °C. Transcription factor gene deletion. Genes negatively regulated (744):
AAP1, AAT21, ABC1, ABP1, ACH1, ACO1, ACS1, ACT1, ADAEC, ADH1, ADH2, ADH5, ADO1, AFG1, AGC1, ALD5, ALD6, ALK6, ALK8, ALP1, ALS3, ALS5, ALS9, ALT1, AMO2,
AMS1, ANT1, APR1, AQY1, ARC40, ARG8, ARG83, ARO9, ASR1, ASR2, ASR3, ATC1, ATG1, ATP1, ATP14, ATP16, ATP17, ATP18, ATP19, ATP2, ATP20, ATP3, ATP4, ATP5, AUT7,
AXL1, BAT22, BCY1, BGL2, BIO32, BLP1, BNA4, BPH1, C1_00190C_A, C1_00200C_A, C1_00210C_A, C1_00410C_A, C1_00450C_A, C1_00470C_A, C1_01090C_A, C1_01220C_A, C1_01250W_A, C1_01460W_A, C1_01490W_A, C1_01840C_A, C1_01930W_A, C1_02040C_A, C1_02270C_A, C1_02650W_A, MNN44,
C1_02890C_A, C1_03150C_A, C1_03510C_A, C1_04110W_A, C1_04180W_A, C1_04360C_A, C1_04460C_A, C1_04580C_A, C1_04640W_A, C1_04820C_A, C1_05490C_A, C1_05930C_A, QCR10, RTT102, C1_07090C_A, C1_07160C_A, C1_07220W_A, C1_07530W_A, C1_07840W_A, C1_07920W_A, C1_07980C_A, C1_08040W_A, NUO4, C1_08080C_A, C1_08340C_A,
C1_08350C_A, C1_08630W_A, C1_08770W_A, C1_08930C_A, C1_09110W_A, C1_09240C_A, C1_09440W_A, C1_09650W_A, C1_10090C_A, C1_10140C_A, C1_10170W_A, C1_10240C_A, C1_10280C_A, C1_10510W_A, C1_11020W_A, C1_11200W_A, C1_11320C_A, C1_11670W_A, C1_11850W_A, C1_11890W_A, C1_11950W_A, C1_12140W_A, C1_12250C_A, C1_12840W_A, C1_12880C_A,
C1_13010W_A, C1_13130C_A, C1_13190W_A, C1_13260W_A, CGA1, ZMS1, C1_14080W_A, C2_00180C_A, C2_00390C_A, C2_00400C_A, C2_00510W_A, C2_00760C_A, C2_00820W_A, C2_01450C_A, C2_01750C_A, C2_02310W_A, C2_02330W_A, C2_02360C_A, C2_02390W_A, C2_02490C_A, C2_02570W_A, C2_02580W_A, C2_02920W_A, C2_03290W_A, C2_03760C_A,
C2_04170C_A, C2_04180C_A, RIM111, C2_04480W_A, C2_05170W_A, C2_05760C_A, C2_05770W_A, C2_05980C_A, C2_06560W_A, SKY2, C2_06710W_A, C2_06950C_A, C2_07270W_A, C2_07370W_A, C2_07430C_A, C2_07540W_A, C2_07550W_A, C2_07630C_A, C2_08170W_A, C2_08330W_A, C2_08390W_A, C2_08650W_A, C2_09070C_A, C2_09280C_A, C2_09510C_A,
C2_09670C_A, C2_09880C_A, MIG2, C2_10680W_A, C3_00210C_A, C3_00230C_A, C3_01130C_A, C3_01420C_A, C3_01610W_A, C3_01660W_A, C3_01820W_A, PMP3, C3_02030W_A, C3_03340C_A, C3_03410C_A, C3_03440C_A, C3_03470W_A, C3_03760W_A, QCR6, C3_04440C_A, C3_04920C_A, NUS1, C3_05450C_A, C3_06050C_A, C3_06140W_A,
C3_06440W_A, C3_06490W_A, C3_06940W_A, C3_07030C_A, C3_07070C_A, C3_07100C_A, C3_07110W_A, C3_07120W_A, C3_07290W_A, C3_07330W_A, EVP1, C3_07630C_A, C3_07760C_A, C3_07840C_A, C4_00100C_A, C4_00330C_A, C4_01510W_A, C4_01760W_A, C4_01820C_A, C4_01860C_A, C4_02110W_A, HQD2, C4_02340W_A, C4_02620C_A, C4_02930W_A,
MGM1, C4_04020C_A, C4_04250W_A, C4_04510W_A, OMA1, C4_04620C_A, C4_04820C_A, C4_05870C_A, C4_05900C_A, C4_06090C_A, NUM11, C4_06660W_A, C4_06690C_A, C4_06710W_A, C4_06770W_A, C4_07140W_A, C5_00080C_A, C5_00250C_A, C5_00260W_A, C5_00790C_A, C5_01040W_A, C5_01300C_A, C5_02010C_A, C5_02040W_A, C5_02110W_A,
C5_02140C_A, C5_02220C_A, C5_02310C_A, C5_02560C_A, C5_02690W_A, C5_02920W_A, C5_03490C_A, C5_03510C_A, C5_03870C_A, C5_04170W_A, COR1, NUO3, C6_00270W_A, OCT1, GPX31, C6_00920W_A, C6_00930C_A, C6_01420C_A, C6_01450C_A, C6_01920C_A, C6_02020C_A, C6_02410W_A, C6_02450W_A, C6_02460C_A, C6_02660C_A,
C6_02740W_A, C6_02800W_A, C6_03130W_A, C6_03260W_A, C6_03360C_A, C6_03370W_A, C6_03540W_A, C6_03620C_A, C6_03800C_A, C6_03880W_A, C6_04080W_A, C6_04250W_A, C6_04470C_A, C7_00130W_A, C7_00140C_A, C7_00270W_A, GDA100, C7_00920C_A, C7_01160C_A, C7_01230C_A, C7_01440W_A, C7_01510W_A, COE2, C7_01910C_A, C7_02600C_A,
C7_03030W_A, C7_03280C_A, C7_03560W_A, C7_04310C_A, CAN1, CAN2, CAP4, CAR1, CAR2, CAT1, CAT2, CAT8, CBF1, CCS1, CDA2, CDC34, CDC48, CDL1, CDR11, CDR4, CFL1, CGR1, CHC1, CHT2, CIP1,
CIRT4B, CIT1, CNT, COX13, COX15, COX4, COX5, COX6, COX8, COX9, CPR3, CRC1, CR_00310C_A, CAB3, CR_01220W_A, CR_02390W_A, CR_02460W_A, CR_02800C_A, CR_02880W_A, MRP21, DOM34, CR_03120W_A, CR_03260W_A, CR_03310C_A, CR_03430W_A,
CR_03440W_A, CR_03530W_A, CR_03580C_A, CR_03590C_A, CR_03600C_A, CR_04110W_A, CR_04280C_A, CR_04500C_A, CR_04820W_A, CR_04850C_A, CR_04870C_A, CR_05310W_A, CR_05480W_A, CR_05680C_A, CR_05750W_A, CR_05860W_A, CR_05970C_A, CR_06070W_A, CR_06510W_A, CR_07140C_A, CR_07170W_A, CR_07250C_A, CR_07370W_A, CR_07500W_A, CR_07700W_A,
CR_07870W_A, CR_08050C_A, CR_08270W_A, CR_08670C_A, CR_08920W_A, CR_09140C_A, CR_09190C_A, CR_09460C_A, GNP2, CR_09930W_A, CR_10140W_A, CR_10420W_A, CR_10610C_A, CR_10770W_A, CSA1, CSH3, CSO99, CSP37, CTN3, CUP1, CUP9, CYB2, CYM1, CYT1, DAM1,
DES1, DFR1, DIP2, DIP5, DLD1, DNM1, DOA4, DOG1, DOT5, DPM1, DQD1, DUG3, DUR1,2, EAP1, ECE1, ECI1, ECM15, ECM3, ECM4, EHD3, ERO1, ESA1, ESP1, ETR1, FAA2,
FAA2-1, FAA21, FAD3, FAV3, FBP1, FDH1, FESUR1, FET31, FGR13, FGR14, FGR17, FGR22, FGR27, FLO9, FMO1, FMO2, FMP45, FOX2, FOX3, FRP3, FRP6, FUM12, FUS1, FZO1, GAC2,
GAL1, GAL10, GAL102, GAL7, GAP2, GAP5, GAP6, GBP2, GCA1, GCA2, GCN4, GCY1, GDB1, GDH2, GDH3, GIS2, GIT1, GIT2, GLC3, GLG2, GLK1, GLK4, GLX3, GLY1, GNP1,
GNP3, GPH1, GRE3, GSL2, GSY1, GTT11, GTT12, GUT2, HAM1, HAP41, HAP43, HBR2, HEM13, HGT1, HGT12, HGT13, HGT14, HGT16, HGT17, HGT19, HGT2, HGT6, HGT7, HGT8, HHF1,
HHF22, HHO1, HHT2, HHT21, HIP1, HMO1, HNM1, HNT1, HPD1, HRQ2, HSP104, HSP12, HSP31, HSP70, HSP90, HTA1, HTA2, HTA3, HTB1, HWP1, HXK2, HXT5, HYR1, HYR3, HYR4,
HYU1, IAH1, ICL1, IDH1, IDH2, IDP2, IFD3, IFD6, IFE2, IFF4, IFF5, IFF9, IFG3, IFK2, IFR2, IME2, INO1, INO2, ITS1, JEN2, KGD1, KIP4, KIS2, LAP3, LAT1,
LEU42, LEU5, LSC1, LSC2, LSM6, LTE1, LTP1, LYS12, LYS142, LYS2, MAL2, MAL31, MAM33, MCI4, MCR1, MDH1, MDH1-1, MDH1-3, MDM34, MEP2, MET6, MEU1, MGE1, MIR1, MIT1,
MLC1, MLS1, MRP2, MRPL3, MSF1, MUP1, NAG3, NAM2, NCR1, NDE1, NDH51, NGT1, NHP6A, NOT4, NTG1, NTH1, NUO2, OFD1, OPI3, OPT1, ORF298, OSH3, OSM1, OSM2, PCK1,
PDA1, PDC12, PDK2, PET9, PEX1, PEX13, PEX4, PEX5, PEX6, PFK1, PFK2, PFY1, PGA14, PGA18, PGA4, PGA49, PGA55, PGA56, PGI1, PGK1, PGM2, PHB2, PHO112, PHO113, PHR1,
PHR3, POT1, POT1-2, POX1-3, PPG1, PR26, PRB1, PRE3, PRP13, PRS1, PSD1, PST1, PST2, PTC4, PTC6, PTR22, PUS4, PUT1, PUT2, PXA1, PXP2, QCR2, QCR7, QCR8, QCR9,
RAD51, RAS2, RAT1, RBF1, RBK1, RBR1, RBR2, RBR3, RCE1, REG1, REX2, RGS2, RIA1, RIM1, RIM11, RIP1, RKI1, RNR22, RRNL, RRNS, RSN1, RVB2, SAH1, SAM51, SAP8,
SAP99, SDS24, SEC2, SFC1, SFH5, SIP5, SLY41, SMI1, SMT3, SOD1, SOD2, SOD4, SOG2, SOU1, SOU2, SPE3, SPR1, SRT1, SSC1, STD1, STE24, STE4, STF2, STP2, STV1,
SUA71, SUB2, SUR2, SUV3, TAL1, TDH3, TES15, TFS1, THR4, TIM22, TIM44, TKL1, TOM20, TPS1, TRP99, TRY4, TRY5, TSM1, TTR1, TUB1, TUF1, UBI4, UCF1, UGA1, UGA2,
UGA6, UME6, UPC2, VPH2, VPS13, WAR1, WH11, XKS1, XYL2, YHB1, YTH1, ZCF15, ZCF23, ZCF25, ZCF29, ZCF5, ZCF6, ZRT2, tR(UCU)4

RNA-seq analysis - WT vs TF Deletion (indirect evidence; PMID 28877970). Strain SC5314. Condition: Grown in YPD media at 37 °C in a shaking incubator at 150 rpm. Stock cultures were preserved in 35% glycerol and maintained at −80 °C. Transcription factor gene deletion. Genes positively regulated (622):
AAT1, ACB1, ACC1, ACE2, ACS2, ADE1, ADE17, ADE5,7, AGO1, AGP2, AHR1, AIP2, ALG7, ALS1, ALS2, ALS4, AMN1, AMO1, ANP1, APE2, APE3, ARG4, ARO10, ARO3, ARO8,
ARR3, ASF1, AXL2, BAS1, BCR1, BIO2, BMT1, BMT3, BMT4, BMT5, BRG1, BTS1, BUD16, BUD23, BUL4, C1_00030C_A, C1_00270W_A, C1_00510W_A, C1_01290C_A, C1_01710W_A, C1_02430C_A, C1_02830W_A, C1_03870C_A, C1_03940W_A, C1_03960C_A,
C1_04200C_A, C1_04620W_A, C1_04910C_A, C1_05010C_A, C1_05380C_A, C1_05950C_A, C1_06340W_A, C1_06510C_A, C1_06620C_A, C1_06630W_A, C1_06670W_A, C1_06820W_A, C1_06870C_A, C1_07040C_A, C1_07490C_A, C1_08610C_A, C1_08780W_A, C1_08900W_A, C1_09220W_A, C1_09320C_A, EFR3, C1_09430W_A, C1_09780C_A, C1_10360C_A, C1_10410W_A,
C1_10500W_A, C1_10590W_A, C1_10710C_A, C1_11140W_A, C1_11250W_A, C1_11270W_A, C1_11510C_A, C1_11720W_A, C1_11730W_A, C1_12150C_A, C1_12530C_A, C1_12720C_A, C1_14170W_A, C2_00060C_A, C2_00220C_A, C2_00290W_A, C2_00350W_A, C2_01310W_A, C2_01530C_A, C2_01630W_A, C2_01660C_A, C2_02040W_A, C2_02050C_A, C2_02170W_A, ZRC1,
VAM6, C2_02650C_A, C2_03020C_A, C2_03110W_A, C2_03360W_A, C2_03530W_A, C2_04110W_A, C2_04830W_A, C2_05330C_A, SNP1, C2_05570C_A, OSH4, C2_05860C_A, C2_06320W_A, C2_06890C_A, C2_06920C_A, C2_07290W_A, C2_07650C_A, C2_07720C_A, YCK22, C2_08580W_A, C2_08920W_A, C2_08960C_A, C2_09420W_A, RHA1,
C2_09630C_A, C2_09820W_A, C2_09870W_A, C2_10000C_A, C2_10010C_A, C3_00010C_A, C3_00030C_A, C3_00160C_A, C3_00570C_A, C3_00640W_A, C3_00830C_A, C3_01070C_A, C3_01100W_A, C3_01180C_A, C3_01520C_A, PAL1, C3_01950C_A, PSP2, C3_02390W_A, C3_02660W_A, C3_02720W_A, C3_03070W_A, C3_03130C_A, C3_03210W_A, C3_04170W_A,
C3_04190W_A, C3_05290C_A, C3_05320W_A, C3_05680W_A, C3_05790C_A, C3_05900W_A, C3_05990C_A, C3_06400C_A, C3_06550C_A, C3_06560W_A, C3_06600C_A, C3_06610W_A, C3_06670C_A, C3_06710W_A, C3_07430W_A, C3_07670W_A, C4_00380W_A, C4_00410W_A, C4_00640W_A, C4_00750C_A, YPP1, C4_00800W_A, SMF11, C4_01230C_A, C4_01310W_A,
C4_02040W_A, C4_02420C_A, CAC1, C4_02780W_A, C4_03170W_A, C4_03290W_A, CPD2, C4_03500C_A, C4_03530W_A, C4_03580W_A, C4_03720C_A, C4_03770W_A, C4_03930C_A, C4_03990C_A, C4_04160W_A, C4_04300C_A, C4_04330C_A, C4_04380C_A, C4_04560C_A, C4_04860W_A, C4_05250W_A, C4_05390W_A, C4_05400C_A, C4_05730W_A, C4_05850C_A,
TCA17, CCJ1, C4_06850C_A, C4_07080C_A, C4_07200C_A, C4_07240W_A, C5_00040C_A, C5_00090C_A, C5_00170W_A, C5_00620W_A, C5_01070C_A, C5_01530C_A, C5_01960C_A, C5_02390C_A, C5_02780W_A, C5_03150W_A, C5_03170C_A, C5_03440W_A, C5_03480C_A, C5_03670C_A, C5_03740W_A, C5_03800W_A, C5_03930C_A, C5_04030W_A, C5_04290C_A,
C5_04300C_A, C5_04310W_A, C5_04320C_A, C5_04340W_A, C5_05000C_A, C5_05020C_A, C5_05210W_A, C5_05350W_A, C5_05510C_A, C6_00090W_A, C6_00500C_A, C6_01130W_A, C6_01360W_A, C6_01370W_A, C6_01460C_A, GBU1, C6_01780C_A, C6_01880W_A, C6_01950C_A, C6_01960W_A, C6_02090C_A, C6_02330W_A, C6_02480W_A, C6_02490C_A, C6_02940C_A,
C6_02980C_A, C6_03210C_A, C6_03310W_A, C6_03470W_A, C6_03950C_A, C6_03960W_A, C6_03990C_A, C6_04190C_A, C6_04420W_A, C7_00040C_A, C7_00190W_A, C7_00240W_A, C7_00310C_A, C7_00430W_A, C7_00460W_A, C7_00580C_A, C7_00770W_A, C7_01050W_A, C7_01100C_A, C7_01380W_A, C7_01390W_A, C7_01570C_A, C7_03140W_A, C7_03160W_A, C7_03350C_A,
C7_03480W_A, C7_03580C_A, C7_03620C_A, C7_03800W_A, C7_03830C_A, C7_03970C_A, C7_04090C_A, ENV7, C7_04240C_A, CAM1-1, CAN3, CCC1, CCN1, CCP1, CDC21, CDC28, CDC46, CDC47, CDC50, CDC54, CDC6, CDC7, CEF3, CFL2, CHS2,
CHS4, CHT3, COI1, COX11, CPA2, CRD2, CRZ2, CR_00010C_A, CR_00910W_A, CR_01260W_A, CR_01280C_A, CR_01320C_A, CR_02300C_A, CR_02470W_A, CR_03840C_A, CR_04120C_A, CR_04220C_A, CR_04560C_A, CR_04600W_A, CR_05010W_A, SAP155, CR_05210W_A, CR_05760C_A, CR_06170W_A, CR_06380C_A,
CR_07470W_A, CR_08550W_A, CR_08610W_A, CR_08640C_A, SLP3, CR_09010C_A, CR_09060W_A, CR_09070C_A, CR_09350C_A, CR_09580C_A, CR_09840C_A, CR_10020C_A, CR_10120C_A, CR_10130W_A, CR_10830C_A, CSE4, CSH1, CSM3, CTA2, CTF18, CTP1, CTR1, CTR2, CWH43, CWH8,
CYC1, CZF1, DAG7, DAL8, DAP1, DBF4, DEF1, DFG5, DOT4, DPB4, DRG1, DUT1, EAF3, EBP1, ECM17, ECM22, ECM39, ECM42, EFG1, EFH1, EHT1, ELF1, EMP46, EMP70, ENA21,
ENG1, ERG12, ESC4, EXG2, EXO1, FAA4, FAR1, FAS1, FAS2, FCR1, FCY2, FCY24, FEN12, FET34, FET99, FGR29, FGR6-10, FGR6-3, FGR6-4, FRE10, FRE30, FRE7, FTH1, FTR2, FUM11,
GAL4, GCV1, GCV2, GDA1, GFA1, GIN1, GIN4, GLN1, GPX2, HAK1, HAP3, HAT2, HCM1, HCR1, HEM14, HGC1, HGT20, HOC1, HPA2, HSM3, HST3, IDI1, IFE1, IHD1, IHD2,
IPK1, IRO1, IRR1, IRS4, ISA1, KEL1, KRE1, LEU1, LIP8, LMO1, MAC1, MAE1, MCA1, MCD1, MSC7, MEA1, MED21, MED9, MEP1, MET1, MET10, MET3, MIF2, MIG1, MLH1,
MLT1, MMD1, MMS21, MNN1, MNN10, MNN12, MNN15, MNN2, MNN22, MNN23, MNN24, MNN26, MNN45, MNN9, MNT2, MPH1, MSH2, MSH6, MYO1, NAT4, NBP2, NCE103, NRG1, NUP, OGG1,
OPT7, OPY2, OYE23, PBS2, PCL2, PDE1, PDR17, PDS5, PGA11, PGA13, PGA26, PGA32, PGA33, PGA37, PGA45, PGA54, PGA6, PGA63, PHM7, PHO114, PHO4, PHO84, PIR1, PLB1, PLB4.5,
PMI1, PMS1, PMT1, PMT2, POL1, POL2, POL3, POL30, POL32, PRC3, PRI2, PRN4, PRO2, PRX1, PST3, PTC8, PTP3, QDR1, QDR3, RAC1, RAM2, RBE1, RBT1, RCH1, RCT1,
RDH54, RDN5, RFA1, RFC4, RFC52, RFG1, RFX2, RHD1, RLI1, RLM1, RLP24, RME1, RMT2, ROA1, ROB1, RPD31, RPL5, RPP1B, RPS12, RPS27, RPS5, RTA2, RTA3, RTF1, SAM4,
SAP10, SCW11, SEC9, SEF2, SER2, SER33, SET2, SFU1, SHA3, SHM2, SIT1, SIW14, SLC1, SMC1, SMC5, SMC6, SMF12, SNG4, SNM1, SNO1, SNR6, SNZ1, SOD3, SOD5, SRD1,
SSN6, SST2, SSU1, STE11, STT3, SUI1, SUR7, SWE1, SYG1, TCC1, TEF4, TEN1, TIF3, TIF5, TLO1, TLO11, TLO8, TOP1, TOS4, TPO3, TPO4, UBC15, UME7, UTR2, VAM3,
VMA5, VMA7, VPS22, VPS70, VRG4, WOR2, WOR3, WRS1, XOG1, YBL053, YMC1, YOR1, YOX1, YPT53, YST1, YVC1, YVH1, YWP1, ZCF17, ZCF2, ZCF27, ZCF39

RNA-seq analysis - WT vs TF Deletion (indirect evidence; PMID 28877970). Strain SC5314. Condition: Grown in YPM media at 37 °C in a shaking incubator at 150 rpm. Stock cultures were preserved in 35% glycerol and maintained at −80 °C. Transcription factor gene deletion. Genes positively regulated (811):
AAT1, ADE1, ADE13, ADE17, ADE2, ADE4, ADE5,7, ADE6, ADE8, ADP1, AGP2, ALD5, ALO1, ALS2, ALS4, AMS1, AOX1, AOX2, APE3, APR1, AQY1, ARA1, ARD, ARF1, ARG1,
ARG2, ARG4, ARG5,6, ARG8, ARG83, ARL3, ARR3, ASR1, ASR2, ATF1, ATG15, ATP1, ATP14, ATP18, ATP2, ATP3, ATP4, ATP7, ATX1, AUT7, BBC1, BCY1, BGL22, BMT5, BMT9,
BRG1, BUB3, BUL4, C1_00030C_A, C1_00310W_A, C1_00330C_A, C1_00370W_A, C1_00450C_A, C1_00470C_A, C1_00580W_A, C1_01220C_A, C1_01610C_A, C1_01710W_A, C1_01890C_A, C1_02000W_A, C1_02040C_A, C1_02220C_A, PMP5, C1_02970W_A, TCB3, C1_03120W_A, C1_03140W_A, C1_03150C_A, C1_03270W_A, SIP3,
C1_03690W_A, IFD1, C1_04200C_A, C1_04360C_A, C1_04560W_A, C1_04700C_A, C1_04940C_A, C1_05120W_A, C1_05160C_A, C1_05180C_A, C1_05280W_A, C1_05370C_A, C1_05440C_A, C1_05450W_A, QCR10, C1_06510C_A, C1_06640C_A, NAA20, C1_06660W_A, C1_06670W_A, C1_06970C_A, C1_07210C_A, C1_07440W_A, C1_07980C_A, C1_07990C_A,
C1_08040W_A, C1_08080C_A, OSH2, C1_08610C_A, C1_08680C_A, C1_08690W_A, C1_08900W_A, C1_09070W_A, C1_09210C_A, C1_09220W_A, C1_09310C_A, C1_09320C_A, C1_09340C_A, EFR3, C1_09520C_A, C1_09610W_A, C1_09780C_A, C1_09930W_A, C1_10170W_A, C1_10310W_A, C1_10340W_A, C1_10360C_A, GPC1, C1_11080W_A, C1_11100W_A,
C1_11200W_A, C1_11280W_A, C1_11290W_A, C1_11320C_A, C1_11600W_A, C1_11670W_A, YSF3, C1_11850W_A, CWP419, C1_12170C_A, C1_12370W_A, C1_12470W_A, C1_12570C_A, C1_12580W_A, C1_12720C_A, C1_13190W_A, C1_13240W_A, C1_13250W_A, C1_13270W_A, C1_13430C_A, C1_13650C_A, C1_14020W_A, C1_14030W_A, C1_14060W_A, C1_14170W_A,
C1_14180W_A, C1_14190C_A, C1_14200W_A, C1_14250C_A, C1_14530W_A, C1_14560C_A, C2_00190C_A, C2_00230W_A, C2_00320W_A, C2_00360C_A, C2_00510W_A, C2_00540W_A, C2_00600C_A, C2_00640W_A, C2_00650W_A, C2_00740C_A, C2_00760C_A, C2_00770W_A, C2_00920W_A, C2_00940W_A, C2_01260W_A, C2_01340W_A, C2_01450C_A, C2_01540W_A, C2_01630W_A,
C2_01660C_A, C2_01690W_A, C2_02110C_A, C2_02290C_A, C2_02410W_A, C2_02580W_A, ECS3, C2_02920W_A, C2_03110W_A, C2_03140C_A, C2_03170W_A, C2_03360W_A, C2_03500W_A, C2_03530W_A, C2_03550C_A, C2_04000C_A, C2_04110W_A, C2_04170C_A, RIM111, C2_04400W_A, C2_04410W_A, C2_04850C_A, C2_05560W_A, C2_05570C_A, C2_05640W_A,
C2_05810W_A, C2_05820W_A, YHC1, C2_06430C_A, C2_06490W_A, SKY2, C2_06890C_A, C2_07410W_A, C2_07540W_A, C2_07580W_A, C2_07640W_A, C2_07760W_A, C2_08060W_A, C2_08100W_A, C2_08200W_A, C2_08580W_A, C2_08770C_A, C2_08830W_A, C2_08920W_A, C2_08950W_A, C2_09280C_A, RHA1, C2_09590C_A, C2_09670C_A, C2_09810C_A,
